Organism: Homo sapiens

Regulation collected from pathway and interaction resources:
1. IL23A (Interleukin-23 subunit alpha) activates [this complex] [HPMR, KEGG-MEDICUS; PMID 11114383, 12023369, 12671732, 30995503]
2. IL12B+IL23A complex acts on [this complex] [CellChatDB, CellPhoneDB, Cellinker, ICELLNET; PMID 11114383, 12023369]
3. Signalling regulators without a cited paper, each activates [this complex]: IL12A, IL12B [KEGG-MEDICUS]

Intercellular roles and location: adhesion, cell adhesion, cell surface, extracellular, intracellular, plasma membrane, plasma membrane transmembrane, receptor, transmembrane

Target: IL12RB1+IL23R
Identifier: complex of P42701_Q5VWK5